Target: RANBP1
Organism: Homo sapiens
Identifier: P43487
Protein name: Ran-specific GTPase-activating protein

Regulation collected from pathway and interaction resources:
- PLK1 (Serine/threonine-protein kinase PLK1) activates RANBP1 [SIGNOR; PMID 21813642]
- SP1 (Transcription factor Sp1) activates RANBP1 [RLIMS-P, Wang; PMID 28358001]
- Signalling regulators without a cited paper, each activates RANBP1: E2F1, TFDP1, TFDP2 [Wang]
- MYC (Myc proto-oncogene protein) induces transcription of RANBP1 [ENCODE-proximal, TFactS; PMID 11085504]
- Binding partners, no direction known: RANBP2 [Cui2007, Wang]; RANGAP1 [Cui2007, Wang]; XPO1 [BioGRID, HINT; PMID 10601307, 10779340]

Intercellular roles and location: intracellular